Pathway figure: Enantiospecific Total Synthesis of the Important Biogenetic Intermediates Along the Ajmaline Pathway, (+)-Polyneuridine and (+)-Polyneuridine Aldehyde, as well as 16-Epi-Vellosimine and Macusine A
Paper: Enantiospecific Total Synthesis of the Important Biogenetic Intermediates Along the Ajmaline Pathway, (+)-Polyneuridine and (+)-Polyneuridine Aldehyde, as well as 16-Epi-Vellosimine and Macusine A. Wenyuan Yin, et al. J Org Chem. ;75(10):3339-3349. PMC3188852, F4

Caption: The key intermediate, (+)-vellosimine (13) was prepared from the common intermediate, E-ethylidene ketone 10, which was synthesized via the asymmetric Pictect-Spengler reaction, Dieckmann cyclization, and palladium mediated cross coupling in high overall yield.– As illustrated in , the route began with the readily available (−)-Na-H tetracyclic ketone 19, which was subjected to the conditions of catalytic hydrogenolysis to remove the benzyl function in 92% yield. This base 20 was reacted with the (Z)-1-bromo-2-iodo-2-butene 21 in the presence of K2CO3 in THF at reflux to provide the Nb-alkylated ketone 22 in 90% yield. The ketone 22 was initially converted into the desired ketone 10 in 80% yield via an intramolecular palladium (enolate mediated) cross-coupling reaction (See for experimental details), analogous to the process developed by Wang et al.,, Further development of this palladium-mediated cross coupling reaction has been achieved when ketone 22 was stirred in combination with 5.0 mol% Pd2(dba)3, 7.0 mol% DPEphos and 1.5 equivalents of NaOtBu in THF at 80 °C for 8 hours. The desired ketone 10 was obtained in 83% yield which was superior to the previously reported results (). In addition, another process was also carried out with ketone 22 in combination with 6.0 mol% Pd(PPh3)4 and a base PhOK (which was generated previously in the reaction vessel from 2.0 equivalent of PhOH and 1.5 equivalent of KOtBu). The desired ketone 10 was obtained in 80% yield which was the same as reported in previous processes [Improvements and previous results are summarized in ], but less of the vinyl acetylene byproduct was observed. Ketone 10 was then subjected to the Wittig reaction with methoxymethyl triphenylphosphonium chloride and anhydrous potassium tert-butoxide to provide a mixture of two stereoisomeric enol ethers represented by olefin 23. After a short wash column, the mixture of enol ethers 23 was hydrolyzed under acidic conditions to provide vellosimine 13 in 90% yield (overall yield for two steps). Since the aldehyde at C(16) obtained from 23 preferred the more stable α configuration because of a syn pentane interaction with the indole methylene bridge, the mixture was simply stirred until all of the β-epimer was converted into the more stable, natural α epimer present in (+)-vellosimine 13. Because of the cost of palladium an alternative, viable and cheaper route was investigated in regard to the cross-coupling to provide ketone 10. The recent report on the copper-mediated preparation of vinyl sulfides encouraged use of the same catalytic system (CuI in combination with 1,2-cis-cyclohexanediol) for this cross-coupling reaction to obtain ketone 10 from vinyl iodide 22. The treatment of 24 in combination with 50 mol% of CuI and 50 mol% of 1,2-cis-cyclohexanediol as a ligand and 2.0 equivalents of Cs2CO3 as a base in DMF at 140 °C for 15 hours provided pentacyclic ketone 25 in 75% yield (). This was the best yield in this copper-mediated strategy obtained to date and it was much easier to work-up this reaction than the corresponding palladium mediated process (). A series of ligands in combination with CuI were screened and optimized (See ); however, this process has not worked as well in the Na-H series of interest here (See for details). Further work is underway to maximize the yields in both the Na-methyl case 25 and the Na-H case 10.
